MetaCyc pathway: dammara-20,24-diene biosynthesis

1 reaction in ModelSEED biochemistry, ordered through shared intermediates.

1. rxn16558 | squalene mutase (cyclizing, dammara-20,24-diene-forming) | Supraene => Dammara-20,24-diene | EC 5.4.99.37

Classes: Triterpenoid Biosynthesis; Terpenoid Biosynthesis; Secondary Metabolite Biosynthesis